NO/cGMP signaling in malignant tumor
Restoring Soluble Guanylyl Cyclase Expression and Function Blocks the Aggressive Course of Glioma. Haifeng Zhu, et al. Mol Pharmacol. 2011 Dec;80(6):1076-1084. PMC3228529, SF1

NO/cGMP signaling in malignant tumor. NO and cGMP participate in regulation of inflammation in the cancer microenvironment and contribute to proliferation and/or differentiation of tumor cells and surrounding supporting cells. The iNOS/NO/cGMP signaling pathway is not functional in glioma because of sGC-deficiency. However, higher concentration of NO generated by malignant cells and/or its microenvironment can penetrate cell membrane and increase cGMP levels in nonmalignant stroma cells. cGMP can be released into the intercellular space through cGMP transporters; however, extracellular cGMP cannot cross the cell membrane to re-enter the cells.

Text mining of the figure suggests these Homo sapiens genes: MTG1, ABL2, RERE, NPTXR, SGCB, GUCY1A2, GUCY1A1, GUCY1B1, GUCY1B2, SON
